Leukotriene C4 Synthesis Deficiency (SMP0000353, PW000118)

Organism: Homo sapiens
Category: Metabolite Pathway / Disease

Description:
Leukotriene C4 synthetase deficiency is caused by a defect in the enzyme leukotriene C4 synthetase (LTC4S). This enzyme catalyzes the synthesis of leukotriene C4 (LTC4) through conjugation of LTA4 with reduced glutathione (GSH), which is synthesized by glutathione synthetase. Leukotriene C4 and its receptor-binding metabolites LTD4 and LTE4 are cysteinyl leukotrienes that are potent lipid mediators of tissue inflammation. In general, leukotrienes are potent proinflammatory mediators synthesized from membrane-derived arachidonic acid after activation of certain granulocytes. A defect in LTC4 results in decreased concentrations of cysteinyl leukotrienes LTC4, LTD4 and LTE4 in plasma, spinal fluid and urine. Symptoms include early death, failure to thrive, motor retardation, microcephaly, and progressive neurological defect.

Reactions:
1. PC(14:0/20:4(5Z,8Z,11Z,14Z)) + Water <=> LysoPC(14:0/0:0) + Arachidonic acid; enzyme: Cytosolic phospholipase A2 beta (PLA2G4B); EC 3.1.1.4; in Cytoplasm
2. Arachidonic acid + Oxygen + NADPH => Water + NADP + 20-Hydroxyeicosatetraenoic acid; enzyme: Leukotriene-B(4) omega-hydroxylase 2 (CYP4F3); in Endoplasmic Reticulum
3. Oxygen + Arachidonic acid => 12(S)-HPETE; enzyme: Arachidonate 12-lipoxygenase, 12S-type (ALOX12); in Cytoplasm
4. 12(S)-HPETE => 12(S)-HETE; spontaneous; in Endoplasmic Reticulum
5. 12(S)-HPETE => 12-KETE; spontaneous; in Endoplasmic Reticulum
6. Oxygen + Arachidonic acid => 15(S)-HPETE; enzyme: Arachidonate 15-lipoxygenase (ALOX15); in Cytoplasm
7. 15(S)-HPETE => 5,6-Epoxytetraene; spontaneous; in Endoplasmic Reticulum
8. 5,6-Epoxytetraene => Leukotriene A4; spontaneous; in Endoplasmic Reticulum
9. Water + Leukotriene A4 => Leukotriene B4; enzyme: Leukotriene A-4 hydrolase (LTA4H); EC 3.3.2.6; in Cytoplasm
10. Oxygen + NADPH + Leukotriene B4 => Water + 20-Hydroxy-leukotriene B4 + NADP; enzyme: Leukotriene-B(4) omega-hydroxylase 1 (CYP4F2); in Endoplasmic Reticulum Membrane
11. 20-Hydroxy-leukotriene B4 => 20-Carboxy-leukotriene B4; spontaneous; in Endoplasmic Reticulum
12. Leukotriene B4 => 12-Keto-leukotriene B4; spontaneous; in Endoplasmic Reticulum Membrane
13. Leukotriene A4 + Glutathione => Leukotriene C4; enzyme: Leukotriene C4 synthase (LTC4S); EC 4.4.1.20; in Endoplasmic Reticulum Membrane
14. Water + Leukotriene C4 => Leukotriene D4 + L-Glutamic acid; enzyme: Gamma-glutamyltranspeptidase 1 (GGT1); in Cytoplasm
15. 15(S)-HPETE + 2 Glutathione => Water + Oxidized glutathione + 15(S)-HETE; enzyme: Glutathione peroxidase 1 (GPX1); EC 1.11.1.9; in Cytoplasm
16. 15(S)-HPETE + Oxygen => Water + 15H-11,12-EETA; enzyme: Cytochrome P450 2C8 (CYP2C8); EC 1.14.14.1; in Endoplasmic Reticulum Membrane
17. Oxygen + 15H-11,12-EETA => Water + 11,12,15-THETA; enzyme: Cytochrome P450 2C8 (CYP2C8); EC 1.14.14.1; in Endoplasmic Reticulum Membrane
18. 15(S)-HPETE + Oxygen => Water + 11H-14,15-EETA; enzyme: Cytochrome P450 2C8 (CYP2C8); EC 1.14.14.1; in Endoplasmic Reticulum Membrane
19. Oxygen + 11H-14,15-EETA => Water + 11,14,15-THETA; enzyme: Cytochrome P450 2C8 (CYP2C8); EC 1.14.14.1; in Endoplasmic Reticulum Membrane
20. Oxygen + Arachidonic acid => 8(S)-HPETE; enzyme: Arachidonate 15-lipoxygenase B (ALOX15B); in Cytoplasm
21. 8(S)-HPETE => 8-HETE; spontaneous; in Endoplasmic Reticulum
22. Arachidonic acid + Oxygen => Water + 20-Hydroxyeicosatetraenoic acid; enzyme: Cytochrome P450 4F8 (CYP4F8) in Endoplasmic Reticulum, Cytochrome P450 2U1 (CYP2U1), Cytochrome P450 4A11 (CYP4A11); EC 1.14.15.3; in Endoplasmic Reticulum Membrane
23. Arachidonic acid => 8-Isoprostane; spontaneous; in Endoplasmic Reticulum
24. 8-Isoprostane => 2,3-Dinor-8iso prostaglandin F1α; spontaneous; in Endoplasmic Reticulum
25. 8-Isoprostane => 2,3-Dinor-8iso prostaglandin F2α; spontaneous; in Endoplasmic Reticulum
26. Oxygen + Arachidonic acid => Water + 5,6-Epoxy-8,11,14-eicosatrienoic acid; enzyme: Cytochrome P450 2B6 (CYP2B6); EC 1.14.13.-; in Endoplasmic Reticulum Membrane
27. Water + 5,6-Epoxy-8,11,14-eicosatrienoic acid => 5,6-DHET; enzyme: Epoxide hydratase 2 (EPHX2); in Cytoplasm
28. Oxygen + Arachidonic acid => Water + 8,9-Epoxyeicosatrienoic acid; enzyme: Cytochrome P450 2B6 (CYP2B6); EC 1.14.13.-; in Endoplasmic Reticulum Membrane
29. Water + 8,9-Epoxyeicosatrienoic acid => 8,9-DiHETrE; enzyme: Epoxide hydratase 2 (EPHX2); in Cytoplasm
30. Oxygen + Arachidonic acid => Water + 5-HPETE; enzyme: Arachidonate 5-lipoxygenase (ALOX5); EC 1.13.11.34; in Cytoplasm
31. 5-HPETE + 2 Glutathione => 5-HETE + Water + Oxidized glutathione; enzyme: Glutathione peroxidase 1 (GPX1); EC 1.11.1.9; in Cytoplasm
32. 5-HETE => 5-KETE; spontaneous; in Endoplasmic Reticulum
33. Oxygen + 5-HPETE => Water + Leukotriene A4; enzyme: Arachidonate 5-lipoxygenase (ALOX5); EC 1.13.11.34; in Cytoplasm
34. Oxygen + Arachidonic acid => 19(S)-HETE + Water; enzyme: Cytochrome P450 2U1 (CYP2U1), Cytochrome P450 2J2 (CYP2J2), Cytochrome P450 2E1 (CYP2E1); in Endoplasmic Reticulum Membrane
35. Oxygen + Arachidonic acid => 12(R)-HPETE; enzyme: Arachidonate 12-lipoxygenase, 12R-type (ALOX12B); EC 1.13.11.-; in Endoplasmic Reticulum Membrane
36. 12(R)-HPETE => 12(R)-HETE; spontaneous; in Endoplasmic Reticulum
37. Oxygen + Arachidonic acid => Water + 11,12-Epoxyeicosatrienoic acid; enzyme: Cytochrome P450 2B6 (CYP2B6); EC 1.14.13.-; in Endoplasmic Reticulum Membrane
38. 11,12-Epoxyeicosatrienoic acid + Water => 11,12-DiHETrE; enzyme: Epoxide hydratase 2 (EPHX2); in Cytoplasm
39. Oxygen + Arachidonic acid => Water + 16(R)-HETE; enzyme: Cytochrome P450 2C8 (CYP2C8); EC 1.14.14.1; in Endoplasmic Reticulum Membrane
40. Oxygen + Arachidonic acid => Water + 14,15-Epoxy-5,8,11-eicosatrienoic acid; enzyme: Cytochrome P450 2B6 (CYP2B6); EC 1.14.13.-; in Endoplasmic Reticulum Membrane
41. 14,15-Epoxy-5,8,11-eicosatrienoic acid + Water => 14,15-DiHETrE; enzyme: Epoxide hydratase 2 (EPHX2); in Cytoplasm
42. 2 Oxygen + Arachidonic acid => Prostaglandin G2; enzyme: Prostaglandin G/H synthase 2 (PTGS2), Prostaglandin G/H synthase 1 (PTGS1); EC 1.14.99.1; in Endoplasmic Reticulum Membrane
43. Prostaglandin G2 => Water + Prostaglandin H2; enzyme: Prostaglandin G/H synthase 2 (PTGS2), Prostaglandin G/H synthase 1 (PTGS1); EC 1.14.99.1; in Endoplasmic Reticulum Membrane
44. Prostaglandin H2 => Thromboxane A2; enzyme: Thromboxane-A synthase (TBXAS1); EC 5.3.99.5; in Endoplasmic Reticulum Membrane
45. Thromboxane A2 => Thromboxane B2; spontaneous; in Endoplasmic Reticulum
46. Thromboxane B2 => 11-Dehydro-thromboxane B2; spontaneous; in Endoplasmic Reticulum
47. Prostaglandin H2 => Prostaglandin I2; enzyme: Prostacyclin synthase (PTGIS); EC 5.3.99.4; in Endoplasmic Reticulum Membrane
48. Prostaglandin I2 => 6-Keto-prostaglandin F1a; spontaneous; in Endoplasmic Reticulum
49. 6-Keto-prostaglandin F1a => 6-Ketoprostaglandin E1; spontaneous; in Endoplasmic Reticulum
50. Prostaglandin H2 => Prostaglandin E2; enzyme: Prostaglandin E synthase (PTGES); EC 5.3.99.3; in Endoplasmic Reticulum Membrane
51. Prostaglandin E2 + NADPH => Prostaglandin F2a + NADP; enzyme: Carbonyl reductase [NADPH] 1 (CBR1); in Cytoplasm
52. Prostaglandin E2 => Prostaglandin A2; spontaneous; in Endoplasmic Reticulum
53. Prostaglandin A2 => Prostaglandin-c2; spontaneous; in Endoplasmic Reticulum
54. Prostaglandin-c2 => Prostaglandin B2; spontaneous; in Endoplasmic Reticulum
55. Prostaglandin H2 => Prostaglandin D2; enzyme: Prostaglandin-H2 D-isomerase (PTGDS); EC 5.3.99.2; in Cytoplasm
56. Prostaglandin D2 => Prostaglandin J2; spontaneous; in Endoplasmic Reticulum
57. Prostaglandin J2 => δ-12-Prostaglandin J2; spontaneous; in Endoplasmic Reticulum
58. δ-12-Prostaglandin J2 => 15-Deoxy-d-12,14-PGJ2; spontaneous; in Endoplasmic Reticulum
59. Prostaglandin D2 + NADPH => 11-Epi-PGF2a + NADP; enzyme: Aldo-keto reductase family 1 member C3 (AKR1C3); in Cytoplasm
60. Prostaglandin H2 => Prostaglandin F2a; enzyme: Prostamide/prostaglandin F synthase (PRXL2B); EC 1.11.1.20; in Cytoplasm

Proteins:
Cytochrome P450 4A11 (CYP4A11, Q02928); Aldo-keto reductase family 1 member C3 (AKR1C3, P42330); Leukotriene C4 synthase (LTC4S, Q16873); Glutathione peroxidase 1 (GPX1, P07203); Cytochrome P450 2U1 (CYP2U1, Q7Z449); Cytochrome P450 2E1 (CYP2E1, P05181); Cytochrome P450 2B6 (CYP2B6, P20813); Cytochrome P450 4F8 (CYP4F8, P98187); Cytochrome P450 2J2 (CYP2J2, P51589); Cytochrome P450 2C8 (CYP2C8, P10632); Prostaglandin-H2 D-isomerase (PTGDS, P41222); Thromboxane-A synthase (TBXAS1, P24557); Prostaglandin E synthase (PTGES, O14684); Carbonyl reductase [NADPH] 1 (CBR1, P16152); Cytosolic phospholipase A2 beta (PLA2G4B, P0C869); Prostacyclin synthase (PTGIS, Q16647); Bifunctional epoxide hydrolase 2 (EPHX2, P34913); Gamma-glutamyltranspeptidase 1 (GGT1, P19440); Leukotriene-B(4) omega-hydroxylase 2 (CYP4F3, Q08477); Leukotriene-B(4) omega-hydroxylase 1 (CYP4F2, P78329); Leukotriene A-4 hydrolase (LTA4H, P09960); Prostamide/prostaglandin F synthase (PRXL2B, Q8TBF2); Arachidonate 15-lipoxygenase (ALOX15, P16050); Arachidonate 12-lipoxygenase, 12S-type (ALOX12, P18054); Arachidonate 15-lipoxygenase B (ALOX15B, O15296); Prostaglandin G/H synthase 1 (PTGS1, P23219); Prostaglandin G/H synthase 2 (PTGS2, P35354); Arachidonate 5-lipoxygenase (ALOX5, P09917); Arachidonate 12-lipoxygenase, 12R-type (ALOX12B, O75342)

Metabolites:
11,12,15-THETA; 11,12-DiHETrE; 11,12-Epoxyeicosatrienoic acid; 11,14,15-THETA; 11-Dehydro-thromboxane B2; 11-Epi-PGF2a; 11H-14,15-EETA; 12(R)-HETE; 12(R)-HPETE; 12(S)-HETE; 12(S)-HPETE; 12-KETE; 12-Keto-leukotriene B4; 14,15-DiHETrE; 14,15-Epoxy-5,8,11-eicosatrienoic acid; 15(S)-HETE; 15(S)-HPETE; 15-Deoxy-d-12,14-PGJ2; 15H-11,12-EETA; 16(R)-HETE; 19(S)-HETE; 2,3-Dinor-8iso prostaglandin F1α; 2,3-Dinor-8iso prostaglandin F2α; 20-Carboxy-leukotriene B4; 20-Hydroxy-leukotriene B4; 20-Hydroxyeicosatetraenoic acid; 5,6-DHET; 5,6-Epoxy-8,11,14-eicosatrienoic acid; 5,6-Epoxytetraene; 5-HETE; 5-HPETE; 5-KETE; 6-Keto-prostaglandin F1a; 6-Ketoprostaglandin E1; 8(S)-HPETE; 8,9-DiHETrE; 8,9-Epoxyeicosatrienoic acid; 8-HETE; 8-Isoprostane; Arachidonic acid; Glutathione; L-Glutamic acid; Leukotriene A4; Leukotriene B4; Leukotriene C4; Leukotriene D4; LysoPC(14:0/0:0); NADP; NADPH; Oxidized glutathione; Oxygen; PC(14:0/20:4(5Z,8Z,11Z,14Z)); Prostaglandin A2; Prostaglandin B2; Prostaglandin D2; Prostaglandin E2; Prostaglandin F2a; Prostaglandin G2; Prostaglandin H2; Prostaglandin I2; Prostaglandin J2; Prostaglandin-c2; Thromboxane A2; Thromboxane B2; Water; δ-12-Prostaglandin J2

References:
PMID 17632548, PMID 11319240, PMID 8052639, PMID 9820300, PMID 3022737, PMID 11079193, PMID 12045397, PMID 11451964, PMID 9588707, PMID 1899973, PMID 10492403, PMID 10860554, PMID 10833273, PMID 3654641, PMID 2821541, PMID 7628486, PMID 7937884, PMID 8626689, PMID 2904146, PMID 2907498, PMID 2563599, PMID 10220143